A compound

Properties:
- Formula: C22H25NO3
- Exact mass: 351.1834
- Mol weight: 351.4388

Name of this compound: Am 580
KEGG compound C15619

Cross-references:
- CAS: 102121-60-8
- PubChem: 17396610
- ChEBI: 64210
- PDB-CCD: EQN[PDBj]
- NIKKAJI: J274.306J
